Data on one enzyme class from the literature (BRENDA)
Reaction: 5,10-methylenetetrahydrofolate + H2O + deoxycytidylate = tetrahydrofolate + 5-hydroxymethyldeoxycytidylate

Reaction and mechanism:
- 5,10-methylenetetrahydrofolate + H2O + deoxycytidylate = tetrahydrofolate + 5-hydroxymethyldeoxycytidylate (catalytic mechanism); Tequatrovirus T4 [Butler 1994, Hardy 1995, Song 1999]
- 5,10-methylenetetrahydrofolate + H2O + deoxycytidylate = tetrahydrofolate + 5-hydroxymethyldeoxycytidylate (mechanism); Tequatrovirus T4 [Subramaniam 1989, Graves 1994]
- 5,10-methylenetetrahydrofolate + H2O + deoxycytidylate = tetrahydrofolate + 5-hydroxymethyldeoxycytidylate (ordered bi-bi mechanism); Tequatrovirus T4 [Hardy 1995]

Natural substrates and products:
- biosynthesis of enzyme de novo after infection; bacteriophage T6r+ [Mathews 1964]
- direct interaction between NDP kinase and dCMP hydroxymethylase; Escherichia coli [Shen 2004]
- enzyme functions in vivo as a component of a multienzyme complex called dNTP synthetase; Tequatrovirus T4 [Song 1999]
- enzyme is part of a complex catalyzing DNA precursor biosynthesis; Tequatrovirus T4 [North 1977]
- enzyme is part of a complex efficiently channeling DNA precursors to the replication apparatus; Tequatrovirus T4 [Allen 1983, Song 1999]
- enzyme is part of the dNTP synthetase complex; Tequatrovirus T4 [Mathews 1993]
- 5,10-methylenetetrahydrofolate + H2O + dCMP -> tetrahydrofolate + 5-hydroxymethyl-dCMP; Tequatrovirus T4 [Park 2019]
- 5,10-methylenetetrahydrofolate + H2O + deoxycytidylate -> tetrahydrofolate + 5-hydroxymethyldeoxycytidylate (dCTP depresses the synthesis of 5-hydroxymethyldeoxycytidylate); Tequatrovirus T4 [Allen 1983]
- 5,10-methylenetetrahydrofolate + H2O + deoxycytidylate -> tetrahydrofolate + 5-hydroxymethyldeoxycytidylate (product: 5-hydroxymethyl-dCMP is a virus-specific DNA precursor); Tequatrovirus T4 [North 1977]
- 5,10-methylenetetrahydrofolate + H2O + deoxycytidylate -> tetrahydrofolate + 5-hydroxymethyldeoxycytidylate (product: 5-hydroxymethyl-dCMP is essential for DNA synthesis in phage T4); Tequatrovirus T4 [Graves 1994, Butler 1994, Song 1999]
- 5,10-methylenetetrahydrofolate + H2O + deoxycytidylate -> tetrahydrofolate + 5-hydroxymethyldeoxycytidylate (product: enzyme forms part of phage DNA protection system); Tequatrovirus T4 [Song 1999]
- 5,10-methylenetetrahydrofolate + H2O + deoxycytidylate -> tetrahydrofolate + 5-hydroxymethyldeoxycytidylate (product: enzyme is responsible for production of 5-hydroxymethyl-dCMP found in the DNA of the phage); Tequatrovirus T4 [Subramaniam 1989, Mathews 1993]
- 5,10-methylenetetrahydrofolate + H2O + deoxycytidylate -> tetrahydrofolate + 5-hydroxymethyldeoxycytidylate (product: involved in biosynthesis of DNA precursor); Tequatrovirus T4 [Hardy 1995, Song 1999]
- 5,10-methylenetetrahydrofolate + H2O + deoxycytidylate -> tetrahydrofolate + 5-hydroxymethyldeoxycytidylate (the hydroxymethylation is catalyzed by dCMP hydroxymethylase, which transfers a methylene group from methylenetetrahydrofolate to C5 of dCMP and then uses a water molecule to hydrate the methylene group to form hydroxymethyl-dCMP, one precursor for phage DNA replication); Tequatrovirus [Chen 2013]

Substrates and products:
- 5-hydroxymethylcytosine in phage is formed by hydroxymethylation of the cytosine base in deoxycytidylate (dCMP) by deoxycytidylate hydroxymethylase, which uses the solvent water as the hydroxyl group donor; Tequatrovirus [Chen 2013]
- enzyme also catalyzes 18O exchange from solvent water into 5-hydroxymethyl-dCMP in the absence of exogenous tetrahydrofolate and in the presence of tetrahydrofolate analogues that lack N-5, mechanism; Tequatrovirus T4 [Butler 1994]
- 5,10-methylenetetrahydrofolate + H2O + deoxycytidylate -> tetrahydrofolate + 5-hydroxymethyldeoxycytidylate; Tequatrovirus T4, bacteriophage T6r+, Escherichia phage T2, Enterobacteria phage T6 [Allen 1983, Mathews 1964, Pizer 1962, Lamm 1987, Lamm 1988, North 1977, Subramaniam 1989, Mathews 1993]
- 5,10-methylenetetrahydrofolate + H2O + deoxycytidylate -> tetrahydrofolate + 5-hydroxymethyldeoxycytidylate (enzyme structure, dCMP binding site, folate cofactor binding site, way of substrate binding in the active site, key catalytic residue Cys-148 acts as nucleophile to attack the C6-atom of the cytosine base); Tequatrovirus T4 [Song 1999]
- 5,10-methylenetetrahydrofolate + H2O + deoxycytidylate -> tetrahydrofolate + 5-hydroxymethyldeoxycytidylate (the enzyme uses the solvent water as the hydroxyl group donor); Tequatrovirus [Chen 2013]
- 5,10-methylenetetrahydrofolate + H2O + deoxycytidylate <=> tetrahydrofolate + 5-hydroxymethyldeoxycytidylate (Cys-148 is catalytically essential); Tequatrovirus T4 [Graves 1994, Butler 1994]
- 5,10-methylenetetrahydrofolate + H2O + deoxycytidylate <=> tetrahydrofolate + 5-hydroxymethyldeoxycytidylate (role of active site Glu-60 is to accelerate bond cleavage between N5 of tetrahydrofolate and the methylene being transferred); Tequatrovirus T4 [Hardy 1995]
- 5,10-methylenetetrahydrofolate + H2O + deoxycytidylate <=> tetrahydrofolate + 5-hydroxymethyldeoxycytidylate (stoichiometry of dCMP binding to the dimeric enzyme is 1:1 and depends upon a reduced thiol group, one thiol-containing active site per mol of dimeric enzyme, sequential order of substrate binding); Tequatrovirus T4 [Lee 1988]

Cofactors:
- 5,10-methenyltetrahydrofolate; Tequatrovirus T4 [Park 2019]
- 5,10-methylenetetrahydrofolate; Tequatrovirus T4, bacteriophage T6r+, Escherichia phage T2, Enterobacteria phage T6, Tequatrovirus [Allen 1983, Mathews 1964, Pizer 1962, Lamm 1987, Lamm 1988, North 1977, Mathews 1993, Graves 1994, Butler 1994, Hardy 1995, Chen 2013]
- 5,10-methylenetetrahydrofolate (active cofactor is likely 5,10-methylenetetrahydrofolate); Tequatrovirus T4 [Lee 1988]
- 5,10-methylenetetrahydrofolate (as cofactor); Tequatrovirus T4 [Subramaniam 1989, Song 1999]
- 5,10-methylenetetrahydrofolate (weak binding of the folate cofactor to enzyme); Tequatrovirus T4 [Song 1999]
- tetrahydrofolate; Tequatrovirus T4, bacteriophage T6r+, Escherichia phage T2, Enterobacteria phage T6 [Allen 1983, Mathews 1964, Pizer 1962, Lamm 1987, Lamm 1988, Lee 1988, North 1977, Subramaniam 1989, Mathews 1993, Graves 1994, Butler 1994, Hardy 1995, Song 1999]

Activators (+):
- dithiothreitol (low specific activity samples can be activated by a 30 min room temperature incubation in 50 mM DTT); Tequatrovirus T4 [Lee 1988]

Inhibitors (-):
- 10-methyl-5,8-dideazatetrahydrofolate (competitive inhibitor with respect to tetrahydrofolate); Tequatrovirus T4 [Butler 1994]
- 5,5'-dithiobis(2-nitrobenzoic acid) (complete loss of activity, second-order kinetics, inactivation is reversed by dithiothreitol, inactivation involves the modification of one thiol group per mol of dimeric enzyme); Tequatrovirus T4 [Lee 1988]
- 5-deazatetrahydrofolate (1 mM, 54% inhibition); Tequatrovirus T4 [Hardy 1995]
- 5-deazatetrahydrofolate (competitive inhibitor with respect to tetrahydrofolate); Tequatrovirus T4 [Butler 1994]
- 5-Fluoro-2'-deoxycytidine 5'-monophosphate (competitive inhibitor with respect to dCMP, not mechanism-based inhibitor); Tequatrovirus T4 [Subramaniam 1989]
- 5-fluorodeoxyuridylate; Tequatrovirus T4 [Butler 1994]
- 5-fluorodeoxyuridylate (inactivates by formation of a covalent complex containing enzyme, inhibitor and methylenetetrahydrofolate in a time-dependent manner, 1 mol 5-fluoro-dUMP per enzyme monomer, no substantial inhibition of wild-type enzyme in vivo, inhibition mechanism); Tequatrovirus T4 [Graves 1994]
- 5-fluorodeoxyuridylate (mechanism-based inhibitor); Tequatrovirus T4 [Hardy 1995]
- 5-hydroxymethyl-dCMP (competitor of dCMP, inhibits formation of 5-hydroxymethyl-dCMP); Tequatrovirus T4 [Butler 1994]
- aminopterin (competitive inhibitor with respect to tetrahydrofolate); Tequatrovirus T4 [Lee 1988]
- dihydrofolate (competitive inhibitor with respect to tetrahydrofolate); Tequatrovirus T4 [Lee 1988]
- methotrexate (competitive inhibitor with respect to tetrahydrofolate); Tequatrovirus T4 [Lee 1988]
- N-ethylmaleimide (complete loss of activity, second-order kinetics, pH-dependent inactivation, dCMP protects against inactivation, dCMP plus either methotrexate or aminopterin greatly enhances protection, inactivation involves the modification of one thiol group per mol of dimeric enzyme); Tequatrovirus T4 [Lee 1988]

Ki:
- 0.001 mM for aminopterin; Tequatrovirus T4 [Lee 1988]
- 0.01 mM for 10-methyl-5,8-dideazatetrahydrofolate; Tequatrovirus T4 [Butler 1994]
- 0.016 mM for methotrexate; Tequatrovirus T4 [Lee 1988]
- 0.021 mM for dihydrofolate; Tequatrovirus T4 [Lee 1988]
- 0.025 mM for 5-Fluoro-2'-deoxycytidine 5'-monophosphate; Tequatrovirus T4 [Subramaniam 1989]
- 0.1 mM for 5-hydroxymethyl-dCMP; Tequatrovirus T4 [Butler 1994]
- 0.11 mM for 5-deazatetrahydrofolate; Tequatrovirus T4 [Butler 1994, Hardy 1995]

KM:
- 0.04 mM for tetrahydrofolate; Tequatrovirus T4 [Lee 1988]
- 0.36 mM for deoxycytidylate; Tequatrovirus T4 [Subramaniam 1989]

kcat:
- 320 substrate molecules per min per enzyme molecule; bacteriophage T6r+ [Mathews 1964]
- 333 mol substrate per min per 56.8 kg protein; Tequatrovirus T4 [Lamm 1988]
- 0.0008 s-1 for deoxycytidylate (mutant E60Q); Tequatrovirus T4 [Hardy 1995]
- 0.007 s-1 for deoxycytidylate (mutant E60D); Tequatrovirus T4 [Hardy 1995]
- 12.7 s-1 for deoxycytidylate (wild-type enzyme); Tequatrovirus T4 [Hardy 1995]

Specific activity:
- 1 µmol/min/mg; Tequatrovirus T4 [Subramaniam 1989]
- 3.1 µmol/min/mg (dCMP formation); Tequatrovirus T4 [Butler 1994]
- 4.6 µmol/min/mg (5-hydroxymethyl-dCMP formation); Tequatrovirus T4 [Butler 1994]
- 4.9 µmol/min/mg; Tequatrovirus T4 [North 1977]
- 5.865 µmol/min/mg; Tequatrovirus T4 [Lamm 1988]

Localisation:
- enzyme is no membrane component or very loosely attached to the membrane; Tequatrovirus T4 [North 1977]

Variants:
- gene 42 amber mutants synthesize truncated forms of enzyme; Tequatrovirus T4 [Mathews 1993]
- transition mutations in gene 42; Tequatrovirus T4 [Lamm 1988]
- C148G (mutant is unable to catalyze a detectable 18O exchange in either the absence or presence of the folate cofactor); Tequatrovirus T4 [Butler 1994]
- C148S/D179N (active site mutant); Tequatrovirus T4 [Park 2019]
- D145N (the mutant shows no activity); Tequatrovirus T4 [Park 2019]
- D179A (mutant not inactivated by 5-fluoro-dUMP); Tequatrovirus T4 [Graves 1994]
- D179N (mutant with altered substrate preference, favoring dUMP rather than dCMP); Tequatrovirus T4 [Graves 1994, Butler 1994, Song 1999]
- D179N (mutation of active site, 10fold increased rate of inhibition by 5-fluoro-dUMP); Tequatrovirus T4 [Graves 1994]
- D179N (the mutation significantly decreases the binding affinity to dCMP); Tequatrovirus T4 [Park 2019]
- D179S (mutant not inactivated by 5-fluoro-dUMP); Tequatrovirus T4 [Graves 1994]
- E60D (mutant with decreased enzyme activity, impaired enzyme function in vitro and in vivo, uncoupling of early steps from later steps in catalysis); Tequatrovirus T4 [Hardy 1995]
- E60Q (mutant with decreased enzyme activity, impaired enzyme function in vitro and in vivo, uncoupling of early steps from later steps in catalysis); Tequatrovirus T4 [Hardy 1995]
- S94A (the mutant 25% residual activity compared to the wild type enzyme); Tequatrovirus T4 [Park 2019]
- S94N (the mutant shows no activity); Tequatrovirus T4 [Park 2019]
- Y96F (the mutant shows no activity); Tequatrovirus T4 [Park 2019]

Subunits:
- x * 28600; Tequatrovirus T4 [Graves 1994]
- dimer (2 * 27000); Tequatrovirus T4 [Allen 1983]
- dimer (2 * 27000, SDS-PAGE); Tequatrovirus T4 [Lamm 1988, North 1977]
- dimer (2 * 28000, two equally sized subunits are arranged asymmetrically, SDS-PAGE); Tequatrovirus T4 [Lee 1988]
- homodimer; Tequatrovirus T4 [Butler 1994]
- homodimer (2 * 28450, homodimer of 246-residue subunits); Tequatrovirus T4 [Song 1999]
- homodimer (2 * 28487); Tequatrovirus T4 [Hardy 1995]

Molecular weight:
- 27000 Da (2 * 27000); Tequatrovirus T4 [Allen 1983]
- 27000 Da (2 * 27000, SDS-PAGE); Tequatrovirus T4 [Lamm 1988, North 1977]
- 28000 Da (2 * 28000, two equally sized subunits are arranged asymmetrically, SDS-PAGE); Tequatrovirus T4 [Lee 1988]
- 28400 Da (calculation from the amino acid sequence); Tequatrovirus T4 [Lamm 1987]
- 28450 Da (2 * 28450, homodimer of 246-residue subunits); Tequatrovirus T4 [Song 1999]
- 28450 Da (calculation from the amino acid sequence); Tequatrovirus T4, Escherichia phage T2, Enterobacteria phage T6 [Lamm 1988]
- 28487 Da (2 * 28487); Tequatrovirus T4 [Hardy 1995]
- 28600 Da (x * 28600); Tequatrovirus T4 [Graves 1994]
- 51400 Da (gel filtration); Tequatrovirus T4 [Lee 1988]
- 57000 Da (gel filtration); Tequatrovirus T4 [North 1977]
- 60000 Da; Tequatrovirus T4 [Allen 1983]
- 63000 Da (sedimentation equilibrium method); Tequatrovirus T4 [North 1977]
- 68000 Da; bacteriophage T6r+ [Pizer 1962]
- 68000 Da (E. coli B infected with bacteriophage T6r+, gel filtration, sedimentation and diffusion data); bacteriophage T6r+ [Mathews 1964]

pH optimum:
- 7.6 (assay at); Tequatrovirus T4 [Lee 1988]

Temperature optimum:
- 25 °C (assay at); Tequatrovirus T4 [Subramaniam 1989]
- 30 °C (assay at); Tequatrovirus T4 [Lee 1988]

Thermal stability:
- 20 °C (room temperature, 24 h, stable); Tequatrovirus T4 [Lee 1988]

Storage:
- 4°C, up to 10 days, only minor loss of activity; bacteriophage T6r+ [Mathews 1964]
- frozen, 20 mM KH2PO4, pH 6.8, 6 months; Tequatrovirus T4 [Lee 1988]
- room temperature, 24 h, stable; Tequatrovirus T4 [Lee 1988]

Crystal structure:
- C148S/D179N mutant in complex with dCMP and tetrahydrofolate, hanging drop vapor diffusion method, using 100 mM Tris-HCl pH 8.5 and 0.96 M sodium citrate; Tequatrovirus T4 [Park 2019]
- crystal structure in the presence of substrate dCMP at 1.6 A resolution; Tequatrovirus T4 [Song 1999]

Cloning:
- cloning and overexpression of g42 in Escherichia coli K38; Tequatrovirus T4 [Lamm 1988]
- expressed in Escherichia coli BL21(DE3) cells; Tequatrovirus T4 [Park 2019]
- gene 42 encoding enzyme is sequenced and expressed in Escherichia coli; Tequatrovirus T4 [Song 1999]
- nucleotide sequence of dCMP hydroxymethylase gene encoding a protein of 246 amino acids; Escherichia phage T2, Enterobacteria phage T6 [Lamm 1988]
- nucleotide sequence of g42, the dCMP hydroxymethylase gene, encodes a protein of 246 amino acids; Tequatrovirus T4 [Lamm 1987, Lamm 1988]
- overexpression in Escherichia coli BL21; Tequatrovirus T4 [Hardy 1995]
- structural gene 42 encodes enzyme; Tequatrovirus T4 [Allen 1983, North 1977, Mathews 1993, Graves 1994, Butler 1994, Hardy 1995]

Purification:
- 1026fold purification; Tequatrovirus T4 [Lee 1988]
- Escherichia coli B infected with; Tequatrovirus T4 [Lee 1988, North 1977]
- Escherichia coli infected with; bacteriophage T6r+ [Mathews 1964, Pizer 1962]
- HisTrap column chromatography and Superdex 200 gel filtration; Tequatrovirus T4 [Park 2019]
- purification of His6-tagged enzyme; Tequatrovirus T4 [Song 1999]
- purification of wild-type enzyme and mutants E60Q and E60D; Tequatrovirus T4 [Hardy 1995]

Enzyme: EC 2.1.2.8: deoxycytidylate 5-hydroxymethyltransferase.
Class: Transferases > Transferring one-carbon groups > Hydroxymethyl-, formyl- and related transferases
Synonyms: d-cytidine 5'-monophosphate hydroxymethylase, dCMP Hmase, dCMP hydroxymethylase, deoxyCMP hydroxymethylase, deoxycytidylate hydroxymethylase, deoxycytidylate hydroxymethyltransferase, deoxycytidylic hydroxymethylase, hydroxymethyltransferase, deoxycytidylate
KEGG pathways: One carbon pool by folate; Pyrimidine metabolism
Protein:
- Tequatrovirus T4, Enterobacteria phage T6, Escherichia phage T2, Escherichia coli, Tequatrovirus [Lamm 1987, Lamm 1988, Shen 2004, Chen 2013]
- BK 536 and JSW 800, grown on Escherichia coli; Tequatrovirus T4 [Lamm 1988]
- Escherichia coli B infected with bacteriophage T4D and amber mutants; Tequatrovirus T4 [North 1977]
- Escherichia coli BL21 infected with bacteriophage T4; Tequatrovirus T4 [Hardy 1995]
- Escherichia coli JM101 infected with bacteriophage T4; Tequatrovirus T4 [Graves 1994]
- Escherichia coli infected with bacteriophage T4; Tequatrovirus T4 [Allen 1983, Subramaniam 1989, Mathews 1993, Butler 1994]
- Escherichia coli strain B infected with bacteriophage T6r+; bacteriophage T6r+ [Mathews 1964, Pizer 1962]
- Escherichia coli strains Cr 63 and B infected with bacteriophage T4; Tequatrovirus T4 [Lee 1988]
- 42 (P08773); Tequatrovirus T4 [Song 1999, Park 2019]
Names used:
- DCH; Tequatrovirus T4 [Park 2019]
- dCMP hydroxymethylase; Escherichia coli, Tequatrovirus, Tequatrovirus T4 [Shen 2004, Chen 2013, Park 2019]
- deoxycytidylate hydroxymethylase; Tequatrovirus, Tequatrovirus T4 [Chen 2013, Park 2019]

References:
[Allen 1983] Allen, J.R.; Lasser, G.W.; Goldman, D.A.; Booth, J.W.; Mathews, C.K. T4 phage deoxyribonucleotide-synthesizing enzyme complex. Further studies on enzyme composition and regulation (1983), J. Biol. Chem., 258, 5746-5753.
[Mathews 1964] Mathews, C.K.; Brown, F.; Cohen, S.S. Virus-induced acquisition of metabolic function. VII. Biosynthesis de novo of deoxycytidylate hydroxymethylase (1964), J. Biol. Chem., 239, 2957-2963.
[Pizer 1962] Pizer, L.I.; Cohen, S.S. Virus-induced acquisition of metabolic function. V. Purification and properties of deoxycytidylate hydroxymethylase and studies on its origin (1962), J. Biol. Chem., 237, 1251-1259.
[Lamm 1987] Lamm, N.; Tomaschewski, J.; Ruger, W. Nucleotide sequence of the deoxycytidylate hydroxymethylase gene of bacteriophage T4 (g42) and the homology of its gene product with thymidylate synthase of E. coli (1987), Nucleic Acids Res., 15, 3920.
[Lamm 1988] Lamm, N.; Wang, Y.; Mathews, C.K.; Ruger, W. Deoxycytidylate hydroxymethylase gene of bacteriophage T4. Nucleotide sequence determination and over-expression of the gene (1988), Eur. J. Biochem., 172, 553-563.
[Lee 1988] Lee, M.H.; Gautam-Basak, M.; Wooley, C.; Sander, E.G. Deoxycytidylate hydroxymethylase: purification, properties, and the role of a thiol group in catalysis (1988), Biochemistry, 27, 1367-1373.
[North 1977] North, T.W.; Mathews, C.K. T4 phage-coded deoxycytidylate hydroxymethylase: purification and studies on intermolecular interactions (1977), Biochem. Biophys. Res. Commun., 77, 898-904.
[Subramaniam 1989] Subramaniam, R.; Wang, Y.; Mathews, C.K.; Santi, D.V. On the inhibition of deoxycytidylate hydroxymethylase by 5-fluoro-2-deoxycytidine 5-monophosphate (1989), Arch. Biochem. Biophys., 275, 11-15.
[Mathews 1993] Mathews, C.K.; Wheeler, L.J.; Ungermann, C.; Young, J.P.; Ray, N.B. Enzyme interactions involving T4 phage-coded thymidylate synthase and deoxycytidylate hydroxymethylase (1993), Adv. Exp. Med. Biol., 338, 563-570.
[Graves 1994] Graves, K.L.; Hardy, L.W. Kinetic and equilibrium alpha-secondary tritium isotope effects on reactions catalyzed by dCMP hydroxymethylase from bacteriophage T4 (1994), Biochemistry, 33, 13049-13056.
[Butler 1994] Butler, M.M.; Graves, K.L.; Hardy, L.W. Evidence from 18O exchange studies for an exocyclic methylene intermediate in the reaction catalyzed by T4 deoxycytidylate hydroxymethylase (1994), Biochemistry, 33, 10521-10526.
[Hardy 1995] Hardy, L.W.; Graves, K.L.; Nalivaika, E. Electrostatic guidance of catalysis by a conserved glutamic acid in Escherichia coli dTMP synthase and bacteriophage T4 dCMP hydroxymethylase (1995), Biochemistry, 34, 8422-8432.
[Song 1999] Song, H.K.; Sohn, S.H.; Suh, S.W. Crystal structure of deoxycytidylate hydroxymethylase from bacteriophage T4, a component of the deoxyribonucleoside triphosphate-synthesizing complex (1999), EMBO J., 18, 1104-1113.
[Shen 2004] Shen, R.; Olcott, M.C.; Kim, J.; Rajagopal, I.; Mathews, C.K. Escherichia coli nucleoside diphosphate kinase interactions with T4 phage proteins of deoxyribonucleotide synthesis and possible regulatory functions (2004), J. Biol. Chem., 279, 32225-32232.
[Chen 2013] Chen, C.; Gao, T.; Zhao, G.; Deng, Z.; Hu, S.; Xu, H.; He, X. Evidence from 18O feeding studies for hydroxyl group donor in the reaction catalyzed by cytidylate hydroxymethylase MilA (2013), Chin. Sci. Bull., 58, 864-868.
[Park 2019] Park, S.H.; Suh, S.W.; Song, H.K. A cytosine modification mechanism revealed by the structure of a ternary complex of deoxycytidylate hydroxymethylase from bacteriophage T4 with its cofactor and substrate (2019), IUCrJ, 6, 206-217 .